# Prkaca

Organism: Mus musculus
Source: iPTMnet
Note: the organism is that of the substrates

Substrates (phosphorylation sites) (8):
- Plin1 (perilipin 1): S276 (SIGNOR); S81 (SIGNOR); PMID 11751901
- Abca1 (ATP-binding cassette, sub-family A member 1): S1042 (SIGNOR); S2054 (SIGNOR); PMID 12196520
- Prkaca (protein kinase, cAMP dependent, catalytic, alpha): S11 (UniProt); PMID 11141074
- Pln (phospholamban): S16 (SIGNOR); PMID 10988285
- Srf (serum response factor): T155 (SIGNOR); PMID 12809504
- Ube3a (ubiquitin protein ligase E3A): T503 (SIGNOR); PMID 26255772
- Rhoa (ras homolog family member A): S188 (SIGNOR); PMID 12654918
- Lipe (lipase E, hormone sensitive type): S557 (SIGNOR); S650 (SIGNOR); S651 (SIGNOR); PMID 11581251
